MNXR183858: [methyl-Co(III) methanol-specific corrinoid protein]:coenzyme M methyltransferase

Reaction: a [methyl-Co(III) methanol-specific corrinoid protein] + coenzyme M = a [Co(I) methanol-specific corrinoid protein]
Not balanced or not checked.
Compounds:
- a [methyl-Co(III) methanol-specific corrinoid protein] (MNXM12253; metacycM:METHYL-MTAC), C55H82CoN14O9*2, charge 1, SMILES [*]N[C@@H](CC1=CNC=[N+]1[Co-3]123(C)N4C5=C(C)C6=[N+]1C(=CC1=[N+]2C(=C(C)C2=[N+]3[C@@](C)([C@H]4[C@H](CC(N)=O)[C@@]5(C)CCC(=O)NC[C@@H](C)O)[C@@](C)(CC(N)=O)[C@@H]2CCC(N)=O)[C@@](C)(CC(N)=O)[C@@H]1CCC(N)=O)C(C)(C)[C@@H]6CCC(N)=O)C([*])=O
- coenzyme M (MNXM399; chebi:58319), C2H5O3S2, charge -1, SMILES O=S(=O)([O-])CCS
- a [Co(I) methanol-specific corrinoid protein] (MNXM12292; metacycM:MTAC), C54H79CoN14O9*2, charge 0, SMILES [*]N[C@@H](CC1=CNC=[N+]1[Co-4]123N4C5=C(C)C6=[N+]1C(=CC1=[N+]2C(=C(C)C2=[N+]3[C@@](C)([C@H]4[C@H](CC(N)=O)[C@@]5(C)CCC(=O)NC[C@@H](C)O)[C@@](C)(CC(N)=O)[C@@H]2CCC(N)=O)[C@@](C)(CC(N)=O)[C@@H]1CCC(N)=O)C(C)(C)[C@@H]6CCC(N)=O)C([*])=O
EC numbers: 2.1.1.246 ([methyl-Co(III) methanol-specific corrinoid protein]:coenzyme M methyltransferase)

The same reaction in each source database:
- ModelSEED rxn41099: CoM + METHYL-MTAC = H+ + MTAC
